Genkwanin (cpd06936) in ModelSEED biochemistry

formula C16H12O5, charge 0, mass 284.0; SMILES COc1cc(O)c2c(=O)cc(-c3ccc(O)cc3)oc2c1; InChIKey JPMYFOBNRRGFNO-UHFFFAOYSA-N

Synonyms: 4',5-dihydroxy-7-methoxyflavone; 4H-1-benzopyran-4-one, 5-hydroxy-2-(4-hydroxyphenyl)-7-methoxy-; 7-O-methylapigenin; 7-methylapigenin; Apigenin 7-methyl ether

KEGG C10046; MetaCyc CPD-15486

Formed in:
- S-Adenosyl-L-methionine + Apigenin <=> S-Adenosyl-homocysteine + H+ + Genkwanin (rxn47738)
Consumed in:
- O2 + Genkwanin + Reduced flavin <=> H2O + H+ + Flavin + 5,6-dihydroxy-2-(4-hydroxyphenyl)-7-methoxy-4H-1-benzopyran-4-one (rxn41137)
- S-Adenosyl-L-methionine + Genkwanin <=> S-Adenosyl-homocysteine + H+ + Apigenin dimethylether (rxn46182)